MNXR169192: reaction in the MetaNetX namespace

Reaction: GDP + a neolactoside III(3)-alpha-Fuc-nLc4Cer(d18:1(4E)) = GDP-beta-L-fucose + a neolactoside nLc4Cer(d18:1(4E))
Not balanced or not checked.

The same reaction in each source database:
- Rhea 48332: a neolactoside nLc4Cer(d18:1(4E)) + GDP-beta-L-fucose = a neolactoside III(3)-alpha-Fuc-nLc4Cer(d18:1(4E)) + GDP + H(+)
